jellyfish bioluminescence

Organisms with evidence: Aequorea victoria, Renilla reniformis
Source: MetaCyc
The source copy stores no step order; order and directions below are inferred from shared metabolites.

Identifier: PWY-7915
Synonyms: Aequorea bioluminescence
Pathway class: Bioluminescence
Expected taxonomic range: Cnidaria

Reaction steps:
1. an apoaequorin containing coelenterazine + oxygen => an aequorin (RXN-18860)
   enzyme: coelenterazine peroxidase, gene not recorded
   enzyme: coelenterazine peroxidase [Aequorea victoria], encoded by Aequorin-1 (P07164)
   follows step 7
2. an aequorin + 3 Ca2+ => an aequorin 1,2-dioxetan-3-one (RXN-18874)
   enzyme: apoaequorin-1 [Aequorea victoria], encoded by Aequorin-1 (P07164)
   follows step 6
3. an aequorin 1,2-dioxetan-3-one => an excited state blue fluorescent protein + CO2 (RXN-18862)
   enzyme: hydroperoxy-coelenterazine decarboxylase, gene not recorded
   enzyme: hydroperoxy-coelenterazine decarboxylase [Aequorea victoria], encoded by Aequorin-1 (P07164)
4. an excited state green fluorescent protein => a ground state green fluorescent protein + hν (RXN-18865)
   enzyme: green fluorescent protein [Renilla reniformis], encoded by GFP (Q963I9)
   enzyme: green fluorescent protein [Aequorea victoria], encoded by GFP (P42212)
   follows step 5
5. an excited state blue fluorescent protein + a ground state green fluorescent protein => an excited state green fluorescent protein + a ground state blue fluorescent protein (RXN-18868; spontaneous)
   follows step 3
6. a ground state blue fluorescent protein => an apoaequorin + a coelenteramide + 3 Ca2+ (RXN-18869)
   no enzyme is linked to this step in the database
7. an apoaequorin + a coelenterazine => an apoaequorin containing coelenterazine (RXN-18861)
   enzyme: apoaequorin-1 [Aequorea victoria], encoded by Aequorin-1 (P07164)

Genes (2): Aequorin-1, GFP
